Protein: DTD1 (D-aminoacyl-tRNA deacylase 1)
Species: Homo sapiens
Database: PhosphoSitePlus regulatory sites
Protein type: DNA replication; EC 3.1.-.-; Hydrolase
UniProt: Q8TEA8

Modified sites with a known effect (9):
- S179 phosphorylation: KTRAKGPsESSKERN | function: molecular association, regulation | process: cell cycle regulation; cell growth, induced | protein binding: MCM7 (induced); MCM3 (disrupted) | note: decreases DTD1 incorporation into HMW, supports DNA replication initiation | PMID 25258324
- S181 phosphorylation: RAKGPSEsSKERNTP | function: molecular association, regulation | process: cell cycle regulation; cell growth, induced | protein binding: MCM7 (induced); MCM3 (disrupted) | note: decreases DTD1 incorporation into HMW, supports DNA replication initiation | PMID 25258324
- S182 phosphorylation: AKGPSESsKERNTPR | function: molecular association, regulation | process: cell cycle regulation; cell growth, induced | protein binding: MCM7 (induced); MCM3 (disrupted) | note: decreases DTD1 incorporation into HMW, supports DNA replication initiation | PMID 25258324
- T187 phosphorylation: ESSKERNtPRKEDRS | function: molecular association, regulation | process: cell cycle regulation; cell growth, induced | protein binding: MCM7 (induced); MCM3 (disrupted) | note: decreases DTD1 incorporation into HMW, supports DNA replication initiation | PMID 25258324
- S194 phosphorylation: TPRKEDRsASSGAEG | function: molecular association, regulation | process: cell cycle regulation; cell growth, induced | protein binding: MCM7 (induced); MCM3 (disrupted) | note: decreases DTD1 incorporation into HMW, supports DNA replication initiation | PMID 25258324
- S196 phosphorylation: RKEDRSAsSGAEGDV | function: molecular association, regulation | process: cell cycle regulation; cell growth, induced | protein binding: MCM7 (induced); MCM3 (disrupted) | note: decreases DTD1 incorporation into HMW, supports DNA replication initiation | PMID 25258324
- S197 phosphorylation: KEDRSASsGAEGDVS | function: molecular association, regulation | process: cell cycle regulation; cell growth, induced | protein binding: MCM7 (induced); MCM3 (disrupted) | note: decreases DTD1 incorporation into HMW, supports DNA replication initiation | PMID 25258324
- S204 phosphorylation: SGAEGDVsSEREP__ | function: molecular association, regulation | process: cell cycle regulation; cell growth, induced | protein binding: MCM7 (induced); MCM3 (disrupted) | note: decreases DTD1 incorporation into HMW, supports DNA replication initiation | PMID 25258324
- S205 phosphorylation: GAEGDVSsEREP___ | function: molecular association, regulation | process: cell cycle regulation; cell growth, induced | protein binding: MCM7 (induced); MCM3 (disrupted) | note: decreases DTD1 incorporation into HMW, supports DNA replication initiation | PMID 25258324
